SynGO synapse annotation of Lrrc4b
GO-CAM causal activity model. Organism: Rattus norvegicus.
Rationale: Fig.1: "NGL-3 expressed in non-neural cells induces functional presynaptic differentiation in contacting axons" Fig.3: "Overexpression of NGL-3 in cultured neurons increases excitatory, but not inhibitory, presynaptic contacts on dendrites of transfected neurons" Fig.5: "Knockdown of NGL-3 leads to decreases in the number and function of excitatory synapses" Fig.7: "Soluble LAR reduces NGL-3-induced presynaptic differentiation". Experimental description: Dissociated culture is of rat species: " Briefly, primary hippocampal neuron cultures at 10 d in vitro (10 DIV) prepared from embryonic day 18-19 (E18-19) rats were cocultured with HEK293T cells expressing NGLs, LAR or EGFP, followed by immunostaining at 13 DIV. " 15/01/2018 Pim - Overexpressed LRRC4b is of rat species: "Full-length human NGL-1 (NM_020929, amino acids 1-641) and rat NGL-3 (XM_218615, amino acids 1-709) were subcloned into pEGFP-N1 (Clontech)."

Annotated activities:
1. activity of Lrrc4b [RNAi, cell-based assay, confocal microscopy, over expression analysis, patch-clamp recording: PMID 19252495]
   part of: regulation of presynapse assembly (occurs in glutamatergic synapse (part of hippocampal formation)) [PMID 19252495]

Gene products: Lrrc4b